Relations of Homo sapiens KLHDC8A in Comparative Toxicogenomics Database, through Pathway Commons
Gene-to-gene relations here were derived automatically, often by joining two papers through a shared chemical. They need not mean that one gene acts on the other.

KLHDC8A has its expression controlled by NOG [PMID 27188386]; TGFB1 [PMID 30165855].
KLHDC8A is affected by 17beta-estradiol [PMID 30165855]; Arsenic [PMID 25304211]; Arsenic Trioxide [PMID 21461292]; CGP 52608 [PMID 28238834]; N-methyl-4-phenylpyridinium [PMID 24810058]; Resveratrol [PMID 23557933]; aflatoxin B1 [PMID 27153756]; aldehyde [PMID 25014914]; all-trans-retinoic acid [PMID 21934132, 23724009]; benzo[a]pyrene [PMID 27901495]; bis(2-ethylhexyl) phthalate [PMID 31163220]; butanal [PMID 26079696]; cadmium atom [PMID 35301059]; dorsomorphin [PMID 27188386]; entinostat [PMID 26272509, 27188386]; mercury dibromide [PMID 26272509, 27188386]; methylmercury chloride [PMID 28001369, 34089799]; niclosamide [PMID 36318118]; p-chloromercuribenzoic acid [PMID 26272509, 27188386]; pentanal [PMID 26079696]; permethrin [PMID 37047231]; phenylmercury acetate [PMID 27188386]; propanal [PMID 26079696]; trichostatin A [PMID 24935251, 26272509, 27188386]; valproic acid [PMID 23179753, 26272509, 27188386].
KLHDC8A is in a complex with RORA.